Phenol (anaerobic) degradation pathway (EAWAG Biocatalysis/Biodegradation Database)

Phenol Pathway
(Anaerobic)
Billions of pounds of phenol are produced and used anually in the United States. The largest single use of phenol is in the production of plastics, but it is also used in the synthesis of caprolactam, a precursor for nylon 6 and other man-made fibers. Phenolic compounds are among the most prominent ground water contaminants.
Although it is synthesized industrially, phenol is also found naturally in animal wastes and other organic materials. It is often formed by the activity of microorganisms, which can chemically modify a variety of xenobiotic and naturally occurring phenolic compounds. The aerobic phenol degradation pathway is shown elsewhere.
Lack and Fuchs (1994) propose that, in the denitrifying Pseudomonas strain K 172, a phenol kinase transfers a phosphate group from an unknown donor to phenol, forming phenylphosphate which is then further metabolized. He and Wiegel (1995) show that 4-hydroxybenzoate decarboxylase catalyzes the conversion of phenol to 4-hydroxybenzoate via anaerobic carboxylation in a Clostridium species.
Organisms known to start this pathway: Clostridium hydroxybenzoicum JW/Z-1T; Thauera aromatica K172.

Reactions in order from the starting compound:
1. phenylphosphate synthase (EC 2.7.1.-): Phenol (Oc1ccccc1) + ATP => Phenylphosphate (OP([O-])(=O)Oc1ccccc1) + ADP; rule bt0208: Phenol to Phenylphosphate; reference: Narmandakh A, Gad'on N, Drepper F, Knapp B, Haehnel W, Fuchs G. J Bacteriol (2006) 188(22): 7815-22.
2. 4-hydroxybenzoate decarboxylase (EC 4.1.1.61): Phenol (Oc1ccccc1) + CO2 => 4-Hydroxybenzoate (Oc1ccc(cc1)C([O-])=O) + H+; rule bt0209: 4-unsubstituted Phenol derivative to 4-Hydroxybenzoate derivative; reference: He Z, Wiegel J. Eur J Biochem (1995) 229(1): 77-82.
3. phenylphosphate carboxylase (EC 6.4.1.-): Phenylphosphate (OP([O-])(=O)Oc1ccccc1) + CO2 + H2O => 4-Hydroxybenzoate (Oc1ccc(cc1)C([O-])=O) + H+ + Pi; via [4-Carboxyphenylphosphate]; reference: Lack A, Fuchs G. J Bacteriol (1992) 174(11): 3629-36.
4. 4-hydroxybenzoate-CoA ligase (EC 6.2.1.27): 4-Hydroxybenzoate (Oc1ccc(cc1)C([O-])=O) + ATP + CoASH => 4-Hydroxybenzoyl-CoA (CC(C)(COP(O)(=O)OP(O)(=O)OC[C@H]1O[C@H]([C@H](O)[C@@H]1OP(O)(O)=O)n1cnc2c(N)ncnc12)[C@@H](O)C(=O)NCCC(=O)NCCSC(=O)c1ccc(O)cc1) + AMP + PPi; reference: Biegert T, Altenschmidt U, Eckerskorn C, Fuchs G. Eur J Biochem (1993) 213(1): 555-61.
5. 4-hydroxybenzoyl-CoA reductase (EC 1.3.7.9): 4-Hydroxybenzoyl-CoA (CC(C)(COP(O)(=O)OP(O)(=O)OC[C@H]1O[C@H]([C@H](O)[C@@H]1OP(O)(O)=O)n1cnc2c(N)ncnc12)[C@@H](O)C(=O)NCCC(=O)NCCSC(=O)c1ccc(O)cc1) + oxidized ferredoxin => Benzoyl-CoA (CC(C)(COP(O)(=O)OP(O)(=O)OCC1OC(C(O)C1OP(O)(O)=O)n1cnc2c(N)ncnc12)C(O)C(=O)NCCC(=O)NCCSC(=O)c1ccccc1) + reduced ferredoxin + H2O; rule bt0230: 4-Hydroxybenzoyl-CoA derivative to Benzoyl-CoA derivative; reference: Glockler R, Tschech A, Fuchs G. FEBS Lett (1989) 251(1-2): 237-40.

Text map:
               Phenol                        Phenol
    Pseudomonas sp. strain K172           Clostridium
                 |                  hydroxybenzoicum JW/Z-1T
 phenylphosphate |                             |
        synthase |                             |
                 |                             |
          Phenylphosphate                      | 4-hydroxybenzoate
                 |                             | decarboxylase
 phenylphosphate |                             |
     carboxylase |                             |
                 |                             |
                 +--------------+--------------+
                                |
                                v
                        4-Hydroxybenzoate
                                |
                                |
                                | 4-hydroxybenzoate-CoA ligase
                                |
                                v
                       4-Hydroxybenzoyl-CoA
                                |
                                |
                                | 4-hydroxybenzoyl-CoA reductase
                                |
                                v
                           Benzoyl CoA
                                |
                                |
                                |
                                v
                              to the
                        Anaerobic Benzoate
                             Pathway